Pathway figure: Cytomegalovirus microRNAs
Paper: Cytomegalovirus microRNAs. Lauren Hook, et al. Curr Opin Virol. ;0:40-46. PMC4149926, Figure 1
Possible Homo sapiens genes, matched automatically to the figure's text: CCNE2, CD34, BRCC3, EID1, MAPRE2, SNAP23, VAMP3, MICB, CDC42, ATP6V0C, RAB11A, RAB5C

Caption: (A) miR-UL112-1 targets viral factors UL114 (uracil DNA glycosylase) and IE1. Both proteins are thought to play a role in the establishment of latency and reactivation processes in hematopoietic lineage cells such as CD34+ HPCs, monocytes and macrophages. (B) miR-US25-1 targets cellular genes involved in cell cycle control including cyclin E2, BRCC3, EID1, MAPRE2, CD147 and histones. (C) HCMV miRNAs target genes involved in immune evasion. miR-UL148D-1 directly targets RANTES, a chemokine that recruits immune cells to the site of infection, while miR-UL112 targets the NK cell ligand MICB to prevent NK cell killing of infected cells. (D) HCMV miRNAs target the secretory pathway. miR-US25-1 targets the endosomal acidification complex component ATP6V0C while miRUL112, miR-US5-1 and miR-US5-2 coordinately target multiple secretory pathway genes including VAMP3, RAB5C, RAB11A, CDC42 and SNAP23, regulating the release of inflammatory cytokines and formation of the virion assembly compartment.
